Organism: Homo sapiens
Source: DisGeNet, disease

Members (2):
- AP1S3, IL36RN

Category: Acrodermatitis continua of Hallopeau